Organism: Homo sapiens
Source: CORUM
Purification: coimmunoprecipitation
Reference: PMID 10537314

Subunits (3):
- PLAUR (plasminogen activator, urokinase receptor): Urokinase plasminogen activator surface receptor
- ITGB5 (integrin subunit beta 5): Integrin beta-5
- ITGAV (integrin subunit alpha V): Integrin alpha-V

Complex: ITGAV-ITGB5-PLAUR complex
uPAR association with alpha(v)beta5 leads to a functional interaction of these receptors and suggests that uPAR directs cytoskeletal rearrangements and cell migration by altering alpha(v)beta5 signaling specificity.
Synonyms: integrin complex
Functions: cell migration
